G-protein mediated events

Organism: Homo sapiens
Source: Reactome R-HSA-112040

Part of: Opioid Signalling
Sub-pathways:
- Adenylate cyclase activating pathway
- PLC beta mediated events
- Adenylate cyclase inhibitory pathway

When dissociated Galpha-GTP and Gbeta-gamma can activate or inhibit different signalling cascades and effector proteins. The precise pathways depends on the identity of the alpha and beta/gamma subtypes.
PMID: 9218123, 9422713

Genes (sub-pathways included) (54): ADCY1, ADCY2, ADCY3, ADCY4, ADCY5, ADCY6, ADCY7, ADCY8, ADCY9, AHCYL1, CALM1, CAMK2A, CAMK2B, CAMK2D, CAMK2G, CAMK4, CAMKK1, CAMKK2, CREB1, GNA11, GNA14, GNA15, GNAI1, GNAI2, GNAI3, GNAL, GNAQ, GNAT3, GRK2, ITPR1, ITPR2, ITPR3, KPNA2, MAPK1, NBEA, PDE1A, PDE1B, PDE1C, PLA2G4A, PLCB1, PLCB2, PLCB3, PLCB4, PRKACA, PRKACB, PRKACG, PRKAR1A, PRKAR1B, PRKAR2A, PRKAR2B, PRKCA, PRKCD, PRKCG, PRKX